Pathway: fatty acid biosynthesis
Organism: Paraburkholderia phymatum (strain DSM 17167 / CIP 108236 / LMG 21445 / STM815) (Burkholderia phymatum)

Class: Lipid metabolism

Member: Beta-ketoacyl-[acyl-carrier-protein] synthase III, gene fabH (Bphy_0828), UniProt B2JFI9, EC 2.3.1.180
  malonyl-[ACP] + acetyl-CoA + H(+) = 3-oxobutanoyl-[ACP] + CO2 + CoA [RHEA:12080]
  Location: Cytoplasm
  Function: Catalyzes the condensation reaction of fatty acid synthesis by the addition to an acyl acceptor of two carbons from malonyl-ACP. Catalyzes the first condensation reaction which initiates fatty acid synthesis and may therefore play a role in governing the total rate of fatty acid production. Possesses both acetoacetyl-ACP synthase and acetyl transacylase activities. Its substrate specificity determines the biosynthesis of branched-chain and/or straight-chain of fatty acids.
  Evidence for the pathway: by sequence model
